Complex: Pdgfbr-S1pr1 complex
Species: Mammalia
Database: CORUM
Description: These receptors are co-internalized together as a functional signaling unit to regulate the p42/p44 MAPK pathway (ERK1/ERK2).
Synonyms: PDGF-beta receptor-S1P1 receptor complex
Functions: ERK1 and ERK2 cascade
Cell line: ASM (Airway smooth muscle) cells of guinea pig
Purification: coimmunoprecipitation
Reference: PMID 12480944

Subunits (2):
- PDGFRB: Platelet-derived growth factor receptor beta
- S1PR1: Uncharacterized protein
